Fanconi Anemia Pathway
Characterization of medulloblastoma in Fanconi Anemia: a novel mutation in the BRCA2 gene and SHH molecular subgroup. Evelina Miele, et al. Biomark Res. 2015;3:13. PMC4462002, Fig. 7

Fanconi Anemia Pathway. Endogenous and exogenous agent cause interstrand crosslink lesions (ICL). When an ICL occurs, the replication fork is stalled and the FA pathway is activated with the recruitment of the FA core complex (FANCA, B, C, E, F, G, L, and M). FANCL ubiqiuitinates the FANCD2-FANCI (ID2) complex that guides the nucleolytic incisions and translesion synthesis repair events by “unhooking” the ICL. This allows the homologous recombination repair through FANCD1/BRCA2, FANCJ/BRIP1, FANCN/PALB2, FANCO/RAD51C, and FANCS/BRCA1. Yellow stars highlight FA/HR repair molecules that have been found genetically inactivated in FA patients with medulloblastoma. BCCIP is a BRCA2 interacting protein which is able to induce medulloblastoma growth when genetically loss in concomitance with p53 deletion (See text). Readapted from []

Automatic matches of the figure's words to Homo sapiens gene names (unchecked): ID2, ATR, SLX4, USP1, BCCIP, LIG1
